enviPath rule primary Nitroalkane + 2-Nitropropane > Aldehyde + Nitrite + Acetone + Nitrite: [#6:7]-[#6:6]([H])([H])-[#6:1]([H])([H])-[#7+](-[#8-])=O>>[#6:7]-[#6:6]([H])([H])-[#6:1]([H])=O

[#6:7]-[#6:6]([H])([H])-[#6:1]([H])([H])-[#7+](-[#8-])=O
[#6:7]-[#6:6]([H])([H])-[#6:1]([H])=O